Organism: Homo sapiens

Regulation collected from pathway and interaction resources:
- E2F4 (Transcription factor E2F4) regulates transcription of [this gene product] [HTRIdb; PMID 17531812]

Intercellular roles and location: intracellular

Target: GAS2L3
Identifier: Q86XJ1
Protein name: GAS2-like protein 3